EC 2.1.1.210: demethylspheroidene O-methyltransferase (BRENDA)
Reaction: S-adenosyl-L-methionine + demethylspheroidene = S-adenosyl-L-homocysteine + spheroidene
Class: Transferases > Transferring one-carbon groups > Methyltransferases
Synonyms: 1-HO-carotenoid methylase, 1-hydroxycarotenoid methylase, 1-hydroxycarotenoid O-methylase, acyclic 1-hydroxycarotenoid methyltransferase, CrtF
KEGG pathways: Biosynthesis of secondary metabolites; Carotenoid biosynthesis
MetaCyc pathways: okenone biosynthesis; spheroidene and spheroidenone biosynthesis; spirilloxanthin and 2,2'-diketo-spirilloxanthin biosynthesis

Protein in Rhodobacter capsulatus: studied in [Badenhop 2003, Scolnik 2008]
Natural substrates and products in Rhodobacter capsulatus: S-adenosyl-L-methionine + 1'-hydroxydemethylspheroidene -> S-adenosyl-L-homocysteine + 1'-hydroxyspheroidene (the enzyme is involved in the biosynthesis of spheroidene and spirilloxanthin, essential components of the photosynthetic apparatus) [Badenhop 2003]; S-adenosyl-L-methionine + 1,1'-dihydroxyneurosporene -> S-adenosyl-L-homocysteine + 1-methoxy-1'-hydroxyneurosporene (the enzyme is involved in the biosynthesis of spheroidene and spirilloxanthin, essential components of the photosynthetic apparatus) [Badenhop 2003]; S-adenosyl-L-methionine + 1-hydroxyneurosporene -> S-adenosyl-L-homocysteine + 1-methoxyneurosporene (the enzyme is involved in the biosynthesis of spheroidene and spirilloxanthin, essential components of the photosynthetic apparatus) [Badenhop 2003]; S-adenosyl-D-methionine + demethylspheroidene -> S-adenosyl-L-homocysteine + spheroidene [Scolnik 2008]
Substrates and products in Rhodobacter capsulatus: the enzyme converts not only all possible 1-hydroxycarotenoids in the spheroidene/1'-hydroxyspheroidene biosynthetic pathway of Rhodobacter capsulatus but also carotenoid intermediates leading to the formation of spirilloxanthin in a pathway which is absent in Rhodobacter capsulatus but present in related species. Hydroxycarotenoids not accepted by CrtF are 1'-hydroxy-3,4-didehydrolycopene, 1-hydroxy-zeta-carotene, 1,1'-dihydroxy-zeta-carotene both without the 7,8- and 7',8'-double bond and cyclic zeaxanthin. From all these complementation results the structural requirements of a substrate for CrtF can be established. The 1-hydroxy-carotenoid should be acyclic with a 5,6-double bond in conjugation with the central polyene chain. A 3,4-double bond is optional. The other end group can be quite variable without a negative impact on methylation, provided that it is not a fully desaturated psi-end group [Badenhop 2003]; S-adenosyl-L-methionine + 1'-hydroxydemethylspheroidene -> S-adenosyl-L-homocysteine + 1'-hydroxyspheroidene [Badenhop 2003]; S-adenosyl-L-methionine + 1,1'-dihydroxy-3,4,3',4'-tetradehydrolycopene -> S-adenosyl-L-homocysteine + 1,1'-dimethoxy-3,4,3',4'-tetradehydrolycopene (not involved in the carotenogenic pathway of Rhodobacter capsulatus) [Badenhop 2003]; S-adenosyl-L-methionine + 1,1'-dihydroxy-3,4-didehydrolycopene -> S-adenosyl-L-homocysteine + 1,1'-dimethoxy-3,4-didehydrolycopene (not involved in the carotenogenic pathway of Rhodobacter capsulatus) [Badenhop 2003]; S-adenosyl-L-methionine + 1,1'-dihydroxylycopene -> S-adenosyl-L-homocysteine + 1,1'-dimethoxylycopene (not involved in the carotenogenic pathway of Rhodobacter capsulatus) [Badenhop 2003]; S-adenosyl-L-methionine + 1,1'-dihydroxyneurosporene -> S-adenosyl-L-homocysteine + 1-methoxy-1'-hydroxyneurosporene [Badenhop 2003]; S-adenosyl-L-methionine + 1-hydroxy-3,4-didehydrolycopene -> S-adenosyl-L-homocysteine + 1-methoxy-3,4-didehydrolycopene (not involved in the carotenogenic pathway of Rhodobacter capsulatus) [Badenhop 2003]; S-adenosyl-L-methionine + 1-hydroxylycopene -> S-adenosyl-L-homocysteine + 1-methoxylycopene (not involved in the carotenogenic pathway of Rhodobacter capsulatus) [Badenhop 2003]; S-adenosyl-L-methionine + 1-hydroxyneurosporene -> S-adenosyl-L-homocysteine + 1-methoxyneurosporene [Badenhop 2003]; S-adenosyl-L-methionine + demethylspheroidene -> S-adenosyl-L-homocysteine + spheroidene [Badenhop 2003]
Cofactors in Rhodobacter capsulatus: S-adenosyl-L-methionine [Badenhop 2003]
KM in Rhodobacter capsulatus: 0.0266 mM for 1'-hydroxydemethylspheroidene (pH 8.0, 28°C) [Badenhop 2003]
Function in Rhodobacter capsulatus: malfunction (mutants with a lesion in crtF accumulate demethylspheroidene as their major carotenoid during anaerobic growth and demethylspheroidenone when grown in the presence of oxygen) [Scolnik 2008]
Subunits in Rhodobacter capsulatus: x * 43000, SDS-PAGE [Badenhop 2003]
Molecular weight in Rhodobacter capsulatus: 43000 Da (x * 43000, SDS-PAGE) [Badenhop 2003]
pH optimum in Rhodobacter capsulatus: 8 [Badenhop 2003]
Temperature optimum in Rhodobacter capsulatus: 28 °C (assay at) [Badenhop 2003]
Cloning in Rhodobacter capsulatus: expression in Escherichia coli in an active form [Badenhop 2003]
Names used in Rhodobacter capsulatus: 1-HO-carotenoid methylase [Badenhop 2003]; 1-hydroxycarotenoid methylase [Badenhop 2003]; 1-hydroxycarotenoid O-methylase [Badenhop 2003]; CrtF [Badenhop 2003, Scolnik 2008]

Protein in Rubrivivax gelatinosus: studied in [Pinta 2003]
Natural substrates and products in Rubrivivax gelatinosus: S-adenosyl-L-methionine + demethylspheroidene -> S-adenosyl-L-homocysteine + spheroidene (the enzyme is involved in spheroidene biosynthesis pathway and spirilloxanthin biosynthesis pathway. Methylated carotenoids, such as spheroidene and spirilloxanthin, function as accessory pigments in the light-harvesting and reaction-center complexes of purple bacteria) [Pinta 2003]
Substrates and products in Rubrivivax gelatinosus: S-adenosyl-L-methionine + demethylspheroidene -> S-adenosyl-L-homocysteine + spheroidene [Pinta 2003]
Function in Rubrivivax gelatinosus: malfunction (the combined manipulation of crtF and crtA allows new carotenoids to be produced and broadenes the diversity of structurally different carotenoids synthesized by Rubriovivax gelatinosus) [Pinta 2003]; physiological function (the enzyme is involved in spheroidene biosynthesis pathway and spirilloxanthin biosynthesis pathway. Methylated carotenoids, such as spheroidene and spirilloxanthin, function as accessory pigments in the light-harvesting and reaction-center complexes of purple bacteria) [Pinta 2003]
Names used in Rubrivivax gelatinosus: CrtF [Pinta 2003]

Protein in Rhodoplanes elegans: studied in [Takaichi 2012]
Natural substrates and products in Rhodoplanes elegans: major carotenoids in Rhodoplanes elegans are spirilloxanthin and anhydrorhodovibrin, carotenoid profile, overview [Takaichi 2012]; S-adenosyl-L-methionine + demethylspheroidene -> S-adenosyl-L-homocysteine + spheroidene [Takaichi 2012]
Function in Rhodoplanes elegans: metabolism (CrtF is involved in carotenogenesis and the spirilloxanthin pathway. The variation of carotenoids among the species of Rhodoplanes results from modified substrate specificity of the carotenogenesis enzymes involved, besides CrtF, acyclic carotene 1,2-hydratase CrtC and acyclic carotenoid 3,4-desaturase CrtD are involved) [Takaichi 2012]
Names used in Rhodoplanes elegans: acyclic 1-hydroxycarotenoid methyltransferase [Takaichi 2012]; CrtF [Takaichi 2012]

Protein in Rhodoplanes pokkaliisoli: studied in [Takaichi 2012]
Natural substrates and products in Rhodoplanes pokkaliisoli: major carotenoid in Rhodoplanes pokkaliisoli is rhodopin, carotenoid profile, overview [Takaichi 2012]; S-adenosyl-L-methionine + demethylspheroidene -> S-adenosyl-L-homocysteine + spheroidene [Takaichi 2012]
Function in Rhodoplanes pokkaliisoli: metabolism (CrtF is involved in carotenogenesis and the spirilloxanthin pathway. The variation of carotenoids among the species of Rhodoplanes results from modified substrate specificity of the carotenogenesis enzymes involved, besides CrtF, acyclic carotene 1,2-hydratase CrtC and acyclic carotenoid 3,4-desaturase CrtD are involved) [Takaichi 2012]
Names used in Rhodoplanes pokkaliisoli: acyclic 1-hydroxycarotenoid methyltransferase [Takaichi 2012]; CrtF [Takaichi 2012]

Protein in Rhodoplanes roseus: studied in [Takaichi 2012]
Natural substrates and products in Rhodoplanes roseus: major carotenoid in Rhodoplanes roseus is spirilloxanthin, carotenoid profile, overview [Takaichi 2012]; S-adenosyl-L-methionine + demethylspheroidene -> S-adenosyl-L-homocysteine + spheroidene [Takaichi 2012]
Function in Rhodoplanes roseus: metabolism (CrtF is involved in carotenogenesis and the spirilloxanthin pathway. The variation of carotenoids among the species of Rhodoplanes results from modified substrate specificity of the carotenogenesis enzymes involved, besides CrtF, acyclic carotene 1,2-hydratase CrtC and acyclic carotenoid 3,4-desaturase CrtD are involved) [Takaichi 2012]
Names used in Rhodoplanes roseus: acyclic 1-hydroxycarotenoid methyltransferase [Takaichi 2012]; CrtF [Takaichi 2012]

Protein in Rhodoplanes serenus: studied in [Takaichi 2012]
Natural substrates and products in Rhodoplanes serenus: major carotenoid in Rhodoplanes serenus is spirilloxanthin, carotenoid profile, overview [Takaichi 2012]; S-adenosyl-L-methionine + demethylspheroidene -> S-adenosyl-L-homocysteine + spheroidene [Takaichi 2012]
Function in Rhodoplanes serenus: metabolism (CrtF is involved in carotenogenesis and the spirilloxanthin pathway. The variation of carotenoids among the species of Rhodoplanes results from modified substrate specificity of the carotenogenesis enzymes involved, besides CrtF, acyclic carotene 1,2-hydratase CrtC and acyclic carotenoid 3,4-desaturase CrtD are involved) [Takaichi 2012]
Names used in Rhodoplanes serenus: acyclic 1-hydroxycarotenoid methyltransferase [Takaichi 2012]; CrtF [Takaichi 2012]

Protein in Rhodoplanes tepidamans: studied in [Takaichi 2012]
Natural substrates and products in Rhodoplanes tepidamans: major carotenoid in Rhodoplanes cryptolactis is rhodopin, carotenoid profile, overview [Takaichi 2012]; S-adenosyl-L-methionine + demethylspheroidene -> S-adenosyl-L-homocysteine + spheroidene [Takaichi 2012]
Function in Rhodoplanes tepidamans: metabolism (CrtF is involved in carotenogenesis and the spirilloxanthin pathway. The variation of carotenoids among the species of Rhodoplanes results from modified substrate specificity of the carotenogenesis enzymes involved, besides CrtF, acyclic carotene 1,2-hydratase CrtC and acyclic carotenoid 3,4-desaturase CrtD are involved) [Takaichi 2012]
Names used in Rhodoplanes tepidamans: acyclic 1-hydroxycarotenoid methyltransferase [Takaichi 2012]; CrtF [Takaichi 2012]

Protein in Cereibacter sphaeroides: studied in [Singh RK 1973]
Natural substrates and products in Cereibacter sphaeroides: S-adenosyl-L-methionine + demethylspheroidene -> S-adenosyl-L-homocysteine + spheroidene [Singh RK 1973]
Names used in Cereibacter sphaeroides: CrtF [Singh RK 1973]

Protein in Rhodoplanes elegans AS130: studied in [Takaichi 2012]
Natural substrates and products in Rhodoplanes elegans AS130: major carotenoids in Rhodoplanes elegans are spirilloxanthin and anhydrorhodovibrin, carotenoid profile, overview [Takaichi 2012]; S-adenosyl-L-methionine + demethylspheroidene -> S-adenosyl-L-homocysteine + spheroidene [Takaichi 2012]

Protein in Rhodoplanes pokkaliisoli JA415: studied in [Takaichi 2012]
Natural substrates and products in Rhodoplanes pokkaliisoli JA415: major carotenoid in Rhodoplanes pokkaliisoli is rhodopin, carotenoid profile, overview [Takaichi 2012]; S-adenosyl-L-methionine + demethylspheroidene -> S-adenosyl-L-homocysteine + spheroidene [Takaichi 2012]

Protein in Rhodoplanes serenus TUT3530: studied in [Takaichi 2012]
Natural substrates and products in Rhodoplanes serenus TUT3530: major carotenoid in Rhodoplanes serenus is spirilloxanthin, carotenoid profile, overview [Takaichi 2012]; S-adenosyl-L-methionine + demethylspheroidene -> S-adenosyl-L-homocysteine + spheroidene [Takaichi 2012]

References:
[Pinta 2003] Pinta, V.; Ouchane, S.; Picaud, M.; Takaichi, S.; Astier, C.; Reiss-Husson, F. Characterization of unusual hydroxy- and ketocarotenoids in Rubrivivax gelatinosus: involvement of enzyme CrtF or CrtA (2003), Arch. Microbiol., 179, 354-362.
[Singh RK 1973] Singh RK, Britton G, Goodwin TW. Carotenoid biosynthesis in Rhodopseudomonas spheroides. S-Adenosylmethionine as the methylating agent in the biosynthesis of spheroidene and spheroidenone (1973), Biochem. J., 136, 413-419.
[Badenhop 2003] Badenhop, F.; Steiger, S.; Sandmann, M.; Sandmann, G. Expression and biochemical characterization of the 1-HO-carotenoid methylase CrtF from Rhodobacter capsulatus (2003), FEMS Microbiol. Lett., 222, 237-242.
[Scolnik 2008] Scolnik, P.A.; Walker, M.A., Marrs, B.L. Biosynthesis of carotenoids derived from neurosporene in Rhodopseudomonas capsulata (2008), J. Biol. Chem., 255, 2427-2432.
[Takaichi 2012] Takaichi, S.; Sasikala, C.h.; Ramana, C.h.V.; Okamura, K.; Hiraishi, A. Carotenoids in Rhodoplanes species: variation of compositions and substrate specificity of predicted carotenogenesis enzymes (2012), Curr. Microbiol., 65, 150-155.